Organism: Plasmodium falciparum 3D7
Source: Malaria Parasite Metabolic Pathways (MPMP)

Proteins in the map:
- PF3D7_0818500: zinc finger protein, putative
- PF3D7_0409800: zinc finger protein, putative
- PF3D7_0619900
- PF3D7_1005600: DnaJ protein, putative
- PF3D7_1009400
- PF3D7_0805300: zinc finger protein, putative
- PF3D7_1464400: zinc finger protein, putative
- PF3D7_1468900: zinc finger protein, putative
- PF3D7_1243100: zinc finger protein, putative
- PF3D7_1209300: telomere repeat-binding zinc finger protein, putative
- PF3D7_0602000: zinc finger protein, putative
- PF3D7_0818100: zinc finger protein, putative
- PF3D7_1119300: splicing factor U2AF small subunit, putative
- PF3D7_1419900
- PF3D7_0515000
- PF3D7_0623100: nuclear polyadenylated rna-binding protein nab2
- PF3D7_1358500
- PF3D7_1425600: zinc finger protein, putative
- PF3D7_0519600: zinc finger protein, putative
- PF3D7_0525000
- PF3D7_1443800: pre-mrna-splicing factor cwc24
- PF3D7_1464200: zinc finger ccch domain-containing protein, putative
- PF3D7_1315400: zinc finger (CCCH type) protein, putative
- PF3D7_1220000
- PF3D7_1244800: translation machinery-associated protein 46, putative
- PF3D7_1248200: RNA-binding protein, putative
- PF3D7_0315600
- PF3D7_0522900
- PF3D7_0906600: zinc finger protein, putative
- PF3D7_0927200
- PF3D7_1008600: zinc finger (ccch type) protein, putative
- PF3D7_1019300: zinc finger protein, putative
- PF3D7_1134600: zinc finger protein, putative
- PF3D7_1207200: zinc finger protein, putative
- PF3D7_1210200: zinc finger protein, putative
- PF3D7_1468400: zinc finger protein, putative
- PF3D7_1414100
- PF3D7_0420000: zinc finger protein, putative
- PF3D7_0729700: zinc finger protein, putative
- PF3D7_0912100: zinc finger protein, putative
- PF3D7_0916900: zinc finger protein, putative
- PF3D7_1415900: zinc finger protein, putative
- PF3D7_1355300: histone-lysine N-methyltransferase, putative
- PF3D7_0804300: zinc finger protein, putative
- PF3D7_0924700: splicing factor 3A subunit 3, putative
- PF3D7_1402400: zinc finger protein, putative
- PF3D7_0602200
- PF3D7_0607100: MYND finger protein, putative
- PF3D7_1015300: methionine aminopeptidase 1b, putative
- PF3D7_1432800: hp12 protein homolog, putative
- PF3D7_0609100
- PF3D7_0612600: cytoplasmic tRNA 2-thiolation protein 1, putative
- PF3D7_0110800
- PF3D7_0110400: DNA-directed RNA polymerase II subunit RPB9, putative
- PF3D7_0103400: zinc-carboxypeptidase, putative
- PF3D7_0206600: DNA-directed RNA polymerase III subunit RPC10, putative
- PF3D7_0213900: rtr1 domain-containing protein, putative
- PF3D7_1022300: ZIP domain-containing protein, putative, ZIPCO
- PF3D7_1030000
- PF3D7_1204600: cytidine deaminase, putative
- PF3D7_1206700: eukaryotic translation initiation factor 5, putative
- PF3D7_1208600: mitochondrial import inner membrane translocase subunit TIM10, putative
- PF3D7_1437900: HSP40, subfamily A
- PF3D7_0722300: ubiquitin carboxyl-terminal hydrolase, putative
- PF3D7_0822600: protein transport protein SEC23
- PF3D7_0418700
- PF3D7_0706400: 60S ribosomal protein L37
- PF3D7_0708100: DNA-directed RNA polymerases I, II, and III subunit RPABC5, putative
- PF3D7_0914600: transcription elongation factor 1, putative
- PF3D7_0918600: ATP-dependent DNA helicase Q1; bloom protein homolog
- PF3D7_0925600: zinc binding protein (Yippee), putative
- PF3D7_0927800: COX5B cytochrome c oxidase subunit 5B, putative
- PF3D7_0930400: zinc finger protein, putative
- PF3D7_0405100: protein transport protein Sec24B, putative
- PF3D7_0407300: transcription factor, putative
- PF3D7_0409400: chaperone protein dnaj; heat shock protein 40
- PF3D7_1429900: ADP-dependent DNA helicase RecQ
- PF3D7_1421500: mitochondrial import inner membrane translocase subunit TIM8, putative
- PF3D7_1420300: DNL-type zinc finger protein; hsp70-escort protein 1
- PF3D7_0502800
- PF3D7_0502900
- PF3D7_0504100
- PF3D7_0507700: nuclear protein localization protein 4, putative
- PF3D7_0623600: splicing factor-like protein, putative
- PF3D7_1361100: protein transport protein Sec24A
- PF3D7_1368600: mitochondrial import inner membrane translocase subunit TIM9, putative
- PF3D7_1005500: regulator of nonsense transcripts 1, putative
- PF3D7_1010600
- PF3D7_0804900: GTPase-activating protein, putative
- PF3D7_0517900: zinc finger protein, putative
- PF3D7_1440400: zinc finger protein, putative
- PF3D7_1460800: snRNA-activating protein complex subunit 3, putative
- PF3D7_1467500: DNA/RNA-binding protein KIN17, putative
- PF3D7_1337400
- PF3D7_1349400: cytidine and deoxycytidylate deaminase, putative
- PF3D7_1307900: tripartite motif protein, putative
- PF3D7_1308300: 40S ribosomal protein S27
- PF3D7_1321200: zinc finger protein, putative
- PF3D7_0714500: transcription elongation factor s-II, putative
- PF3D7_0812800: zinc finger protein, putative
- PF3D7_0812700: U1 small nuclear ribonucleoprotein c, putative
- PF3D7_1217800: diphthamide biosynthesis protein 3, putative
- PF3D7_1242900: mitochondrial import inner membrane translocase subunit TIM13, putative
- PF3D7_0308100: zinc finger protein, putative
- PF3D7_0809900: jmjc domain-containing protein 1, putative
- PF3D7_0930500: diacylglycerol kinase, putative
- PF3D7_1358600: zinc finger protein, putative
- PF3D7_1141800
- PF3D7_0624600: iswi chromatin-remodeling complex atpase
- PF3D7_1460100: FYVE and coiled-coil domain-containing protein
- PF3D7_1310300
- PF3D7_1221000: histone-lysine N-methyltransferase, H3 lysine-4 specific
- PF3D7_0310200: phd finger protein, putative
- PF3D7_0629700: SET domain protein, putative
- PF3D7_1008100
- PF3D7_1211600: lysine-specific histone demethylase 1, putative
- PF3D7_1322100: set domain-containing protein 2
- PF3D7_1433400
- PF3D7_0408300
- PF3D7_1353400: Ran-binding protein, putative
- PF3D7_1317400: zinc finger protein, putative
- PF3D7_0603400: trophozoite exported protein 1
- PF3D7_0607200: RING zinc finger protein, putative
- PF3D7_0728600: ring zinc finger protein, putative
- PF3D7_0215100: RING zinc finger protein, putative
- PF3D7_0303800: IBR domain protein, putative
- PF3D7_0312100: E3 ubiquitin-protein ligase, putative
- PF3D7_0314700
- PF3D7_1028200: ring zinc finger protein, putative
- PF3D7_1205500: zinc finger protein, putative
- PF3D7_1208800: zinc finger protein, putative
- PF3D7_0825500: protein KRI1, putative
- PF3D7_0413900: ubiquitin carboxyl-terminal hydrolase 13, putative
- PF3D7_0319100: E3 ubiquitin-protein ligase RBX1, putative
- PF3D7_0316900: E3 ubiquitin-protein ligase, putative
- PF3D7_0909700: FHA domain protein, putative
- PF3D7_0926900: replication termination factor, putative
- PF3D7_1123300: RING zinc finger protein, putative
- PF3D7_1422500: ERAD-associated E3 ubiquitin-protein ligase HRD1
- PF3D7_1405700
- PF3D7_0502000: vacuolar protein sorting-associated protein 11, putative
- PF3D7_0512300
- PF3D7_0624500: anaphase-promoting complex subunit 11, putative
- PF3D7_0627300: E3 ubiquitin-protein ligase RNF5, putative
- PF3D7_1360700: E3 SUMO-protein ligase PIAS, putative
- PF3D7_1004300: E3 ubiquitin-protein ligase, putative
- PF3D7_1007300: RING zinc finger protein, putative
- PF3D7_1012000: ring zinc finger protein, putative
- PF3D7_1014600: transcriptional coactivator ADA2
- PF3D7_0615600: zinc finger protein, putative
- PF3D7_0518000: NOSIP domain-containing protein, putative
- PF3D7_0529900: RING zinc finger protein, putative
- PF3D7_1450400: E3 ubiquitin-protein ligase znf598, putative
- PF3D7_1451300: E3 SUMO-protein ligase NSE2, putative
- PF3D7_1334000
- PF3D7_1343400: DNA repair protein RAD5, putative
- PF3D7_1344300: zinc finger protein, putative
- PF3D7_1345000: ring zinc finger protein, putative
- PF3D7_1309700: vacuolar protein sorting-associated protein 18, putative
- PF3D7_1314900: general transcription factor IIH subunit 2
- PF3D7_1317000: U4/U6.U5 tri-snRNP-associated protein 2, putative
- PF3D7_1235300: CCR4-NOT transcription complex subunit 4, putative
- PF3D7_1250800: DNA repair protein rhp16, putative
- PF3D7_0209700: RING zinc finger protein, putative
- PF3D7_0315800
- PF3D7_0415800: phil1-interacting candidate pic3
- PF3D7_0521300: zinc finger protein, putative
- PF3D7_1013000: zinc finger protein, putative
- PF3D7_1233600: asparagine and aspartate rich protein 1
- PF3D7_0315000

This is the pathway Zinc-finger proteins

Category: Genetic Information Processing > Translation
